# Pyridoxal-5'-phosphate-dependent protein beta subunit (Amir_4594, UniProt C6WLN4)

Organism: not recorded

## Reactions catalysed
Isonocardicin C <=> Nocardicin C
Nocardicin A <=> Isonocardicin A